MNXR151132: caspase-2

Reaction: a caspase-2 substrate (MNXM1089705) + H2O (WATER) = L-asparto group (MNXM59320) + N-terminal L-alpha-amino-acid residue (MNXM729029)
Not balanced or not checked.
Compounds:
- a caspase-2 substrate (MNXM1089705; metacycM:Caspase-2-Substrates), C6H6N2O4*3, charge -1, SMILES [*]N[C@@H](CC(=O)[O-])C(=O)N[C@@H]([*])C([*])=O
- H2O (WATER; mnx:WATER), H2O, charge 0, SMILES [H]O[H]
- L-asparto group (MNXM59320; chebi:32465), C4H6NO4*, charge 0, SMILES [*]N[C@@H](CC(=O)O)C(=O)O
- N-terminal L-alpha-amino-acid residue (MNXM729029; chebi:78597), C2H4NO*2, charge 1, SMILES [*]C(=O)[C@H]([*])[NH3+]
EC numbers: 3.4.22.55 (caspase-2)

The same reaction in each source database:
- MetaCyc 3.4.22.55-RXN: a caspase-2 substrate + H2O => a peptide with a C-terminal L-aspartate + a peptide
